# large subunit ribosomal protein L25
KEGG ortholog K02897
Symbol: RP-L25, rplY

Pathways
  Ribosome (map03010)

Functional classification
  KEGG Orthology (KO) > Brite Hierarchies > Protein families: genetic information processing > Ribosome
  Ribosome > Ribosomal proteins > Bacteria > Large subunit
  Ribosomal proteins [br01610.html] > Ribosomal proteins in prokaryotes and eukaryotes

Genes in model organisms
  Arabidopsis thaliana (thale cress): AT4G23620, AT5G66860
  Escherichia coli K-12 MG1655: rplY
  Bacillus subtilis subsp. subtilis 168: ctc
  Oryza sativa japonica (Japanese rice): 4326383, 4338257, 9272292
  Mycobacterium tuberculosis H37Rv: rplY
  Pseudomonas aeruginosa PAO1: PA4671
  Synechocystis sp. PCC 6803: sll1824

Cross-references
  COG: COG1825
  GO: 0022625

References
  Sato N et al. Ribosomal proteins in the cyanobacterium Anabaena variabilis strain M3: presence of L25 protein. Plant Cell Physiol 39:1367-71 (1998) PMID:10050320 [Synechocystis]
